PTPRF: pathway-derived functional interactions
Reactome functional interaction network. Organism: Homo sapiens.

- PTPRF is functionally linked, without direction, to [same complex, shared input] LRFN4, LRRC4B, PPFIA1, PPFIA2, PPFIA3, PPFIA4, PPFIBP1, PPFIBP2.